Compound: Bropirimine
KEGG compound C13127

Properties
- Formula: C10H8BrN3O
- Exact mass: 264.9851
- Mol weight: 266.094

Comment
- Same as: D01666

Cross-references
- CAS: 56741-95-8
- PubChem: 585191
- ChEBI: 31307
- PDB-CCD: 977[PDBj]
- NIKKAJI: J34.706J
